Pathway: UMP biosynthesis via salvage pathway
Organism: Pseudomonas savastanoi pv. phaseolicola (strain 1448A / Race 6) (Pseudomonas syringae pv. phaseolicola (strain 1448A / Race 6))

Class: Pyrimidine metabolism

Sub-pathway: UMP from uracil
Step 1 of 1: Uracil phosphoribosyltransferase, gene upp (PSPPH_1018), UniProt Q48MT3, EC 2.4.2.9
  UMP + diphosphate = 5-phospho-alpha-D-ribose 1-diphosphate + uracil [RHEA:13017]
  Cofactors: Mg(2+)
  Regulation: Allosterically activated by GTP.
  Evidence for the pathway: by sequence model
